Sucrose Biosynthesis

ModelSEED biochemistry holds 18 reactions in this class.

Broader classes: Sugar Biosynthesis; Carbohydrate Biosynthesis

Pathways whose reactions all fall in this class (5):
- D-sorbitol biosynthesis I (3 reactions)
- sucrose biosynthesis I (from photosynthesis) (14 reactions)
- sucrose biosynthesis II (14 reactions)
- sucrose biosynthesis III (6 reactions)
- UDP-α-D-glucose biosynthesis I (4 reactions)